A lipid-related gene of Macaca mulatta (LIPID MAPS Proteome Database).

Similarity: Belongs to the FGGY kinase family.
GO function: kinase activity (IEA); phosphotransferase activity, alcohol group as acceptor (IEA)
GO process: carbohydrate metabolic process (IEA)
Domains: Carbohydrate kinase, FGGY, conserved site; Carbohydrate kinase, FGGY, C-terminal; Carbohydrate kinase, FGGY, N-terminal

Together, these records describe GK5, glycerol kinase 5 (putative) (Macaca mulatta).